Graphite
Rattus norvegicus, Comparative Toxicogenomics Database, MeSH D006108

Graphite affects the expression of mRNA:
- A3galt2, Aars1, Abcb1a, Abtb2, Actc1, Actn3, Add2, Adgre5, Adora2a, Adora3, Agrp, Akap6, Aldh1a3, Ambp, Ampd3, Anxa3, Apoa2, Apoa4, Apoa5, Apob, Arc, Arhgap20, Arid5a, Arl5b, Armcx2, Atf3, Atp2b3, Atp4a, Azin1, Baiap2, Bex3, Bfsp1, Birc2, Birc3, Blk, Bspry, Btg4, C1qtnf1, Ccin, Ccn4, Ccn5, Ccng1, Ccr7, Cd164, Cd2, Cd44, Cd69, Cd86, Cdc42ep2, Cdh13, Celsr3, Chrna9, Chrnb2, Clcnkb, Clic2, Clic4, Clu, Cmklr1, Cntn4, Cpz, Cryba4, Csf1, Cst6, Cyp2a2, Cyp2j4, Dcbld2, Dcn, Ddit3, Dgkg, Dlx2, Dmd, Dnai2, Dnase2b, Doc2a, Dpys, Dsc2, Duox2, Dusp13b, Dusp9, Eef1a2, Emp1, Emp2, Ephb1, F13a1, F2rl1, F7, Fabp4, Fabp9, Faim2, Fat3, Fgf7, Fhit, Fntb, Frk, Fshr, Fzd2, Gabbr2, Gadd45a, Gadd45b, Gas6, Gcgr, Gdf11, Gdf15, Gfpt1, Ggt1, Gjb4, Gjb5, Gldn, Gna13, Gns, Gpr20, Grik5, Gsta2, Gstt1, Gucy1a2, Gucy2c, Hal, Has1, Hbegf, Hif3a, Hist1h2bq, Hivep1, Hivep2, Hk1, Hpx, Hrg, Hsd17b2, Hspb1, Htr5a, Htra1, Ifrd1, Il11ra1, Il2rb, Inhba, Inhbb, Inhca, Irak2, Kalrn, Klk1c10, Kpna4, Lat2, Ldhc, Lin7b, Lrrc15, Ltbp1, Ltbp2, Ly6g6c, Mal, Mapk13, Masp1 (PMID 29933104)
- Mcoln3, Mecr, Mepe, Met, Mfng, Mgll, Mgp, Mmp10, Mobp, Mpp4, Mtnr1b, Myh10, Myh11, Myh7, Myl2, Myrip, Nap1l2, Nckap1, Nedd4l, Nefh, Neu2, Nfasc, Nid2, Noct, Nphs2, Nppb, Nr4a3, Nrp1, Ntrk1, Ntrk2, Nuak2, Osm, Pbp2, Pcdh12, Pde10a, Pdpn, Pla2g10, Plac1, Plekhg5, Plpp3, Pmp22, Ppfibp2, Ppp1r1b, Prkab2, Prkx, Prm2, Psgb1, Ptger1, Ptges, Ptprf, Ptprr, Pvr, Rasd2, Rbp3, Rdh14, Reln, Ret, Rgs1, Rgs11, Rhoal1, Ropn1, Sdc1, Sdc4, Sdcbp2, Serpina3c, Serpinb2, Serpinf2, Sgpl1, Sh3rf2, Slc10a2, Slc13a3, Slc17a3, Slc22a1, Slc22a4, Slc22a5, Slc23a2, Slc31a1, Slc38a1, Slc38a4, Slc4a8, Slc6a13, Slc6a7, Slc6a8, Snap23, Snta1, Snx11, Soat2, Sox11, Sox18, Sprr1a, Sqstm1, Sstr2, Sts, Syt5, Taar7b, Tas1r3, Tbx5, Tcea3, Tgm2, Tmod1, Tnf, Tnni1, Tnnt2, Trim63, Tshr, Tuba8, Twist2, Ube2e2, Uchl3, Ucn2, Unc13b, Vgf, Vhl, Vwf, Wif1, Xpnpep2, Zp2, Zp3r (PMID 29933104)

Graphite results in increased expression of mRNA:
- Arg1, Ccl2, Ccl22, Ccl27, Ccl3, Ccl4, Col15a1, Col16a1, Col2a1, Col7a1, Ctsk, Cxcl1, Cxcl2, Fosl1, Icam1, Il1rn, Itgad, Itgb7, Lcn2, Mmp12, Mmp2, Mmp7, Mmp9, Nos2, Orm1, Serpine1, Spp1, Timp1, Timp3, Tnfsf4 (PMID 29933104)

Graphite results in increased expression of protein:
- Ccl2, Ccl3, Il18, Il1b, Tnf (PMID 29933104)

Effects on cell and tissue processes:
- Graphite results in increased negative regulation of cell population proliferation, in Macrophages, Alveolar, Cell Line (PMID 29933104)
- Graphite results in increased positive regulation of neutrophil chemotaxis, in Lung (PMID 27129695)
- Graphite results in increased positive regulation of reactive oxygen species biosynthetic process, in Lung (PMID 27129695)
